The Major Facilitator Superfamily (MFS) (TC 2.A.1) (part 1 of 15)

Transporter Classification Database family. Class 2: Electrochemical Potential-driven Transporters; subclass 2.A: Porters (uniporters, symporters, antiporters). Superfamily: Major Facilitator (MFS) Superfamily. 1028 transport systems.

Subfamily 2.A.1.1: The Sugar Porter (SP) Family

2.A.1.1.1  Galactose:H+ symporter, GalP. Also transports glucose, xylose, fucose (6-deoxygalactose), 2-deoxygalactose and 2-deoxyglucose) (Henderson and Giddens 1977; Henderson et al. 1977; Hernández-Montalvo et al., 2001). Relative substrate affinities of wild-type and mutant forms of the E. coli sugar transporter GalP have been determined by solid-state NMR (Patching et al., 2008). GalP may exist as a trimer with each subunit having a sugar transporting channel (Zheng et al. 2010).
Example: GalP of E. coli (P0AEP1) [Bacteria]
Substrates: D-fucopyranose, 2-deoxy-D-galactopyranose, 2-deoxy-D-glucopyranose, aldehydo-D-xylose, galactose, D-galactopyranose
Protein: galP (P0AEP1) - Galactose-proton symporter - Escherichia coli (strain K12) - 12 TMS - Cell inner membrane / Multi-pass membrane protein

2.A.1.1.2  Arabinose (xylose; galactose):H+ symporter, AraE (low affinity high capacity) (Khlebnikov et al. 2001).
Example: AraE of E. coli (P0AE24) [Bacteria]
Substrates: aldehydo-D-xylose, arabinose, L-arabinopyranose, D-galactopyranose
Protein: araE (P0AE24) - Arabinose-proton symporter - Escherichia coli (strain K12) - 12 TMS - Cell inner membrane / Multi-pass membrane protein
PMIDs: 3543693, 2836407, 9278503, 16738553, 6319708, 15919996
Pfam: PF00083

2.A.1.1.3  Xylose (xylopyranose):H+ symporter of 491 aas and 12 TMSs (Wambo et al. 2017). Also transports and binds D-glucose and 6-bromo-6-deoxy-D-glucose. The 3-d structure is known in three conformers, outward occluded, inward occluded and inward open (Sun et al. 2012: Quistgaard et al. 2013). Most of the sugar-binding residues are conserved with the human Glut-1, 2, 3 and 4 homologues. The coalescence of intramolecular tunnels and cavities has been postulated to account for facilitated diffusion of sugars (Cunningham and Naftalin 2014). Protonation of a conserved aspartate triggers a conformational transition from the outward-facing to the inward-facing state. This transition only occurs in the presence of substrate xylose, while the inhibitor glucose locks the transporter in the outward-facing state (Jia et al. 2020).
Example: XylE of E. coli (P0AGF4) [Bacteria]
Substrates: hydron, xylose
Protein: xylE (P0AGF4) - D-xylose-proton symporter - Escherichia coli (strain K12) - 12 TMS - Cell inner membrane / Multi-pass membrane protein
Structures: 4GBY, 4GBZ, 4GC0, 4JA3, 4JA4, 4QIQ, 6N3I
PMIDs: 2820984, 3543693, 8265357, 9278503, 16738553, 2836810, 15919996
Pfam: PF00083

2.A.1.1.4  Glucose uniporter of 473 aas and 12 TMSs. Several GLUT isoforms, especially GLUT1 and GLUT3 in humans, are overexpressed in many tumors, and inhibitors have been identified (Kawatani and Osada 2025).
Example: Glf of Zymomonas mobilis [Bacteria]
Substrates: glucose
Protein: glf (P21906) - Glucose facilitated diffusion protein - Zymomonas mobilis subsp. mobilis (strain ATCC 31821 / ZM4 / CP4) - 12 TMS - Cell inner membrane / Multi-pass membrane protein
PMIDs: 2254282, 15592456
Pfam: PF00083

2.A.1.1.5  Hexose uniporter
Example: HxtO of Saccharomyces cerevisiae [Yeast]
Substrates: hexose
Protein: HXT10 (P43581) - Hexose transporter HXT10 - Saccharomyces cerevisiae (strain ATCC 204508 / S288c) (Baker's yeast) - 12 TMS - Membrane / Multi-pass membrane protein
PMIDs: 7670463, 16847258
Pfam: PF00083

2.A.1.1.6  Galactose, glucose uniporter, Gal2. Also transports xylose (Wang et al. 2013). This transporter has been engineered by mutation (N376F) to transport xylose without being inhibited by glucose or transporting other hexoses (Farwick et al. 2014). The 3-d structure is known (Wang et al. 2015).
Example: Gal2 of Saccharomyces cerevisiae [Yeast]
Substrates: xylose, glucose, galactose
Protein: GAL2 (P13181) - Galactose transporter - Saccharomyces cerevisiae (strain ATCC 204508 / S288c) (Baker's yeast) - 12 TMS - Membrane / Multi-pass membrane protein
PMIDs: 2666404, 2697639, 9169871, 16847258
Pfam: PF00083

2.A.1.1.7  Quinate:H+ symporter
Example: Qay of Neurospora crassa [Fungi]
Substrates: hydron, (-)-quinate
Protein: qa-y (P11636) - MFS-type transporter qa-x - Neurospora crassa (strain ATCC 24698 / 74-OR23-1A / CBS 708.71 / DSM 1257 / FGSC 987) - 12 TMS - Membrane / Multi-pass membrane protein
PMIDs: 2525625, 12712197
Pfam: PF00083

2.A.1.1.8  Myoinositol:H+ symporter
Example: ITR1 of Saccharomyces cerevisiae [Yeast]
Substrates: hydron
Protein: ITR1 (P30605) - Myo-inositol transporter 1 - Saccharomyces cerevisiae (strain ATCC 204508 / S288c) (Baker's yeast) - 12 TMS - Membrane / Multi-pass membrane protein
PMIDs: 2040626, 9169867, 12872131, 14557538, 15665377, 16847258
Pfam: PF00083

2.A.1.1.9  Lactose, galactose:H+ symporter
Example: LacP of Kluyveromyces lactis [Yeast]
Substrates: hydron, alpha-lactose, galactose
Protein: LAC12 (P07921) - Lactose permease - Kluyveromyces lactis (strain ATCC 8585 / CBS 2359 / DSM 70799 / NBRC 1267 / NRRL Y-1140 / WM37) (Yeast) (Candida sphaerica) - 12 TMS - Membrane / Multi-pass membrane protein
PMIDs: 3053697, 15229592
Pfam: PF00083

2.A.1.1.10  Maltotriose/maltose:H+ symporter, Mal6T or Mal61 (Dietvorst et al. 2005). The orthologue (90% identical) in Saccharomyces pastorianus (Lager yeast) (Saccharomyces cerevisiae x Saccharomyces eubayanus), MTT1 or Mty1 of 615 aas, has higher affinity for maltotriose than maltose (Magalhães et al. 2016).
Example: MAL6 of Saccharomyces cerevisiae [Yeast]
Substrates: hydron, xylose
Protein: MAL61 (P15685) - Maltose permease MAL61 - Saccharomyces cerevisiae (Baker's yeast) - 12 TMS - Membrane / Multi-pass membrane protein
PMIDs: 2507395, 2689282, 3516795
Pfam: PF00083

2.A.1.1.11  General α-glucoside:H+ symporter, Gtr3, Mal11,Mal1T, Mtp1 or Agt1 . (Substrates include trehalose, maltotriose, maltose, turanose, isomaltose, α-methyl-glucoside, maltotriose, palatinose, and melezitose) (Smit et al., 2008). Maltotriose is transported with higher affinity than maltose (Magalhães et al. 2016).
Example: AGT1 of Saccharomyces cerevisiae [Yeast]
Substrates: hydron, alpha-glucoside
Protein: MAL11 (P53048) - General alpha-glucoside permease - Saccharomyces cerevisiae (strain ATCC 204508 / S288c) (Baker's yeast) - 12 TMS - Membrane / Multi-pass membrane protein
PMIDs: 8594329, 9090054, 9169869, 10618490, 12210897, 16847258
Pfam: PF00083

2.A.1.1.12  Glucose uniporter, Glut3 (also transports dehydro-ascorbate; Maulén et al., 2003). Down-regulated in the brains of Alzheimer's disease patients (Liu et al., 2008b). The structure of the human orthologue with D-glucose bound was solved at 1.5 Å resolution in the outward occluded conformation (Deng et al. 2015). Sugars are predominantly coordinated by polar residues in the C-terminal domain. The conformational transition from the outward-open to the outward-occluded states entails a prominent local rearrangement of the extracellular part of TMS 7. Comparison of the outward-facing GLUT3 structures with inward-open GLUT1 provides insight into the alternating access cycle for GLUTs, whereby the C-terminal domain provides the primary substrate-binding site and the N-terminal domain undergoes rigid-body rotation with respect to the C-terminal domain (Deng et al. 2015). Glut3 is involved in several disease states in humans (Lechermeier et al. 2019). Resveratrol and soy isoflavones alone and in combination improve the learning and memory of aging rats. The mechanism may be related to up-regulating the expression of GLUT1 and GLUT3 genes and proteins in the hippocampus (Zhang et al. 2020).
Example: Gtr3 (Glut3) of Rattus norvegicus (rat) [Animals]
Substrates: glucose
Protein: Slc2a3 (Q07647) - Solute carrier family 2, facilitated glucose transporter member 3 - Rattus norvegicus (Rat) - 12 TMS - Membrane / Multi-pass membrane protein
PMIDs: 8243635, 7475896
Pfam: PF00083

2.A.1.1.13  Fructose uniporter, GLUT5. The proteins from rat and cow have been crystalized and their structures have been determined in the open outward- and open inward-facing conformations, respectively. On the basis of comparisons of the inward-facing structures of GLUT5 and human GLUT1, a ubiquitous glucose transporter, a single point mutation proved to be enough to switch the substrate-binding preference from fructose to glucose. A comparison of the substrate-free structures of GLUT5 with occluded substrate-bound structures of E. coli XylE suggested that, in addition to a global rocker-switch-like re-orientation of the bundles, local asymmetric rearrangements of carboxy-terminal transmembrane bundle helices, TM7 and TM10, underlie a 'gated-pore' transport mechanism (Nomura et al. 2015). GLUT5 is preferentially used for fructose uptake under (near) anoxic glycolysis to avoid feedback inhibition of phosphofructokinase (Park et al. 2017). Residues involved in fructose recognition have been identified (Ebert et al. 2017). Glucose (Glut-1 and 3) and fructose (Glut-2 and 5) transporter expression and regulation in the hummingbird occur independently of each other (Ali et al. 2020). Complex plastic mechanisms allow adaptation to environmental changes (Huang et al. 2023). C-3 modified 2,5-anhydromannitol (2,5-AM) compounds are inhibitory D-fructose analogues (Rana et al. 2023). Discrimination of GLUTs by fructose isomers enables simultaneous screening of GLUT5 and GLUT2 activities in live cells (Gora et al. 2023). It may play a role in tumorigenesis (Hadzi-Petrushev et al. 2024).
Example: SLC2A5 of Homo sapiens [Animals]
Substrates: fructose
Protein: SLC2A5 (P22732) - Solute carrier family 2, facilitated glucose transporter member 5 - Homo sapiens (Human) - 12 TMS - Membrane / Multi-pass membrane protein
Structures: 1YG1
OMIM: 138230
PMIDs: 1695905, 8037665, 14702039, 16710414, 15489334, 11840567
Pfam: PF00083

2.A.1.1.14  Hexose:H+ symporter of 534 aas and 12 TMSs. Substrate accumulation can be up to 1500-fold; one proton is symporter per hexose taken up. Helices I, V, VII and XI interact with the sugar during translocation and line the transport path through the membrane (Tanner 2000).
Example: Hup1 of Chlorella kessleri [Plants]
Substrates: hexose
Protein: HUP1 (P15686) - H(+)/hexose cotransporter 1 - Parachlorella kessleri (Green alga) (Chlorella kessleri) - 12 TMS - Membrane / Multi-pass membrane protein
PMIDs: 2599110, 1868571
Pfam: PF00083

2.A.1.1.15  Putative sugar transporter
Example: Porter of Sulfolobus solfataricus [Archaea]
Substrates: UDP-sugar
Protein: P95908 - SSO2134 aka C01010 - Sulfolobus solfataricus - 12 TMS - Membrane / Multi-pass membrane protein
PMIDs: 8899719, 11427726
Pfam: PF00083

2.A.1.1.16  Low-affinity hexose (glucose, fructose, mannose, 2-deoxyglucose) uniporter. The evolution of hexose transporters in kinetoplastid protozoans has been studied (Pereira and Silber 2012).
Example: Gtr2 (D2) of Leishmania donovani [Protozoa]
Substrates: hexose
Protein: Q01441 - Membrane transporter D2 - Leishmania donovani - 12 TMS - Membrane / Multi-pass membrane protein
PMIDs: 1435876
Pfam: PF00083

2.A.1.1.17  Glucose transporter of 884 aas and 12 TMSs with a 100 aa hydrophilic N-terminus and a 340 aas hydrophilic C-terminus.
Example: Th2A of Trypanosoma brucei [Protozoa]
Substrates: glucose
Protein: SNF3 (P10870) - Low glucose sensor SNF3 - Saccharomyces cerevisiae (strain ATCC 204508 / S288c) (Baker's yeast) - 12 TMS - Cell membrane / Multi-pass membrane protein
PMIDs: 3281163, 8896272, 9169867, 2406560, 9046082, 16847258, 18407956
Pfam: PF00083

2.A.1.1.18  Glucose/mannose/fructose transporter and high affinity sensor, Snf3p, (regulates glucose transport via other systems). Residues involved in ligand preference are similar to those involved in transport (Dietvorst et al. 2010). Snf3p in Candida glabrata is essential for growth in low glucose media but not high glucose media, and plays a role in the induction of severall hexose transporters (Ng et al. 2015).
Example: Snf3p of Saccharomyces cerevisiae [Yeast]
Substrates: glucose, mannose, fructose
Protein: THT2A (Q06222) - Glucose transporter 2A - Trypanosoma brucei brucei - 12 TMS - Membrane / Multi-pass membrane protein
PMIDs: 8423781
Pfam: PF00083

2.A.1.1.19  Glucose transporter and low affinity sensor, Rgt2p (regulates glucose transport in conjunction with Snf3p). Rgt2 generates an intracellular signal in response to glucose that leads to inhibition of the Rgt1 transcriptional repressor and consequently to derepression of HXT genes encoding glucose transporters. They have unusually long C-terminal tails that bind to Mth1 and Std1, paralogous proteins that regulate the function of the Rgt1 transcription factor. Scharff-Poulsen et al. 2018 showed that the C-terminal tail of Rgt2 is not responsible for its inability to transport glucose. RGT2 mutations that cause constitutive signal generation alter evolutionarily-conserved amino acids in the transmembrane spanning regions involved in maintaining an outward-facing conformation or the substrate binding site. These mutations may cause Rgt2 to adopt inward-facing or occluded conformations that generate the glucose signal. The cytoplasmic C-terminal domains of the yeast cell surface receptors Rgt2 and Snf3 play multiple roles in glucose sensing and signaling (Kim et al. 2024).
Example: Rgt2p of Saccharomyces cerevisiae [Yeast]
Substrates: glucose
Protein: RGT2 (Q12300) - High glucose sensor RGT2 - Saccharomyces cerevisiae (strain ATCC 204508 / S288c) (Baker's yeast) - 12 TMS - Membrane / Multi-pass membrane protein
PMIDs: 8972577, 9169867, 8901598, 16847258
Pfam: PF00083

2.A.1.1.20  Myoinositol:H+ symporter, MIT
Example: MIT of Leishmania donovani; most similar to ITRI of Saccharomyces cerevisiae [Protozoa]
Substrates: myo-inositol
Protein: Q01440 - Membrane transporter D1 - Leishmania donovani - 12 TMS - Membrane / Multi-pass membrane protein
PMIDs: 1435876
Pfam: PF00083

2.A.1.1.21  Hexose:H+ symporter, Ght2 (Glucose > Fructose)
Example: Ght2 of Schizosaccharomyces pombe [Yeast]
Substrates: hexose
Protein: ght2 (O74969) - High-affinity glucose transporter ght2 - Schizosaccharomyces pombe (strain 972 / ATCC 24843) (Fission yeast) - 12 TMS - Membrane / Multi-pass membrane protein
PMIDs: 10735857, 11859360, 18257517
Pfam: PF00083

2.A.1.1.22  Hexose:H+ symporter, Ght6 (Fructose > Glucose)
Example: Ght6 of Schizosaccharomyces pombe [Yeast]
Substrates: hydron, hexose
Protein: ght6 (O74849) - High-affinity fructose transporter ght6 - Schizosaccharomyces pombe (strain 972 / ATCC 24843) (Fission yeast) - 12 TMS - Membrane / Multi-pass membrane protein
PMIDs: 10735857, 11859360, 11376151
Pfam: PF00083

2.A.1.1.23  Gluconate:H+ symporter, Ght3
Example: Ght3 of Schizosaccharomyces pombe [Yeast]
Substrates: gluconate
Protein: ght3 (Q92339) - High-affinity gluconate transporter ght3 - Schizosaccharomyces pombe (strain 972 / ATCC 24843) (Fission yeast) - 11 TMS - Membrane / Multi-pass membrane protein
PMIDs: 10735857, 11859360
Pfam: PF00083

2.A.1.1.24  Hexose (Glucose and Fructose) transporter, PfHT1 of 504 aas and 12 TMSs. This is the only hexose transporter, and it is found in the plasma membrane. It is an antimalarial drug target (Meier et al. 2018; Wunderlich 2022).
Example: PfHT1 of Plasmodium falciparum [Protozoa]
Substrates: hexose
Protein: O97467 - PfHT1 aka HT1 aka PFB0210C - Plasmodium falciparum - 12 TMS - Membrane / Multi-pass membrane protein
Structures: 6M20, 6M2L, 6RW3
PMIDs: 10066789
Pfam: PF00083

2.A.1.1.25  Myoinositol:H+ symporter, HMIT (also transport other inositols including scyllo-, muco- and chiro-, but not allo-inositol) (Aouameur et al., 2007). Expressed in the Golgi of the hippocampus and cortex. May also transport inositoltriphosphate (Di Daniel et al., 2009). Interacts directly with γ-secretase (9.B.47.1.1) to regulate its activity and the production of Abeta production, important in Alzheimer's disease (Teranishi et al. 2015).
Example: SLC2A13 of Homo sapiens [Animals]
Substrates: hydron, myo-inositol, myo-inositol
Protein: SLC2A13 (Q96QE2) - Proton myo-inositol cotransporter - Homo sapiens (Human) - 12 TMS - Membrane / Multi-pass membrane protein
OMIM: 611036
PMIDs: 11500374, 15489334, 17081983, 19413330
Pfam: PF00083

2.A.1.1.26  Major myoinositol:H+ symporter, IolT, of 473 aas and 12 TMSs in a 6 + 6 TMS pattern (Yoshida et al. 2002).
Example: IolT (YdjK) of Bacillus subtilis [Bacteria]
Substrates: myo-inositol
Protein: iolT (O34718) - Major myo-inositol transporter IolT - Bacillus subtilis (strain 168) - 12 TMS - Cell membrane / Multi-pass membrane protein
PMIDs: 9455482, 9384377, 11807058
Pfam: PF00083

2.A.1.1.27  Minor, low affinity myoinositol:H+ symporter, IolF, of 438 aas and 12 TMSs (Yoshida et al. 2002).
Example: IolF of Bacillus subtilis [Bacteria]
Substrates: hydron, myo-inositol
Protein: iolF (P42417) - Minor myo-inositol transporter IolF - Bacillus subtilis (strain 168) - 12 TMS - Cell membrane / Multi-pass membrane protein
PMIDs: 7952181, 9384377, 19383706, 1761221, 11807058
Pfam: PF07690

2.A.1.1.28  The erythrocyte/brain hexose facilitator, glucose transporter-1, Gtr1. SLC2a1 or Glut1. Transports D-glucose, dehydroascorbate, arsenite and the flavonone, quercetin, via one pathway and water via a distinct channel. Sugar transport has been suggested to function via a sliding mechanism involving several sugar binding sites (Cunningham et al., 2006). Glut1 is the receptor for human T-cell leukemia virus (HTLV)) (Manel et al., 2003). The orientation of the 12 TMSs and the conformation of the exofacial glucose binding site of GLUT1 have been proposed (Mueckler and Makepeace 2004). It is regulated by stomatin (TC# 8.A.21) to take up dehydroascorbate (Montel-Hagen et al., 2008). Mutations cause Glut1 deficiency syndrome, a human encephalopathy that results from decreased glucose flux through the blood brain barrier (Pascual et al., 2008). Mueckler and Makepeace (2009) have presented a model of the exofacial substrate-binding site and helical folding of Glut1. Glut1, 2, 4 and 9 are functional both in the plasma membrane and the endoplasmic reticulum (Takanaga and Frommer, 2010). Glut1 is down-regulated in the brains of Alzheimer's disease patients (Liu et al., 2008b). Metabolic stress rapidly stimulates blood-brain barrier endothelial cell sugar transport by acute up-regulation of plasma membrane GLUT1 levels, possibly involving an AMP-activated kinase activity (Cura and Carruthers, 2010). Serves as a receptor for neuropilin-1 (923aas; 2 TMSs; O14786) and heparan sulfate proteoglycans (HSPGs) (Hoshino, 2012). Glut1 has a nucleotide binding site, and nucleotide binding affects transport activity (Yao and Bajjalieh 2009). The protein serves as a receptor for dermatin and β-adducin which help link the spectrin-actin junctional complex to the erythrocyte plasma membrane (Khan et al. 2008). May play a role in paroxysmal dyskinesias (Erro et al. 2017). GLUT1 mediates infection of CD4+ lymphocytes by human T cell leukemia virus type 1 (Jin et al. 2006). Mutations in disordered regions can cause disease by introducing dileucine motifs, For example, mutations that are causative of GLUT1 deficiency syndrome are of this type, and the mutated protein mislocalizes to intracellular compartments (Meyer et al. 2018). Glucose transits along a transmembrane pathway through significant rotational motions while maintaining hydrogen bonds with the protein (Galochkina et al. 2019). It is phosphoryated by protein kinase C-B (TC# 8.A.104.1.4) (Lee et al. 2015). GLUT1-mediated exchange of fluorosugars has been studied (Shishmarev et al. 2018). Resveratrol and soy isoflavones alone and in combination improve the learning and memory of aging rats. The mechanism may be related to up-regulating the expression of GLUT1 and GLUT3 genes in the hippocampus (Zhang et al. 2020). The pore diameters of the transmembrane glucose transporters of all Class I GLUT proteins are constricted upon depletion of unsaturated fatty acids in the membranes (Weijers 2020). Diclofenac inhibits tumor cell glycolysis and growth by decreasing GLUT1 expression (Yang et al. 2021). Almost the entire populations of Glut1 and three other transmembrane proteins are immobilized by either the incorporation within large multiprotein complexes or entrapment within the protein network of the cortical spectrin cytoskeleton (Kodippili et al. 2020). This system is required for hepatocellular carcinoma proliferation and metastasis (Fang et al. 2021). The main triggers FoR activation of transport are located within the solvent accessible linker regions in the extramembranous zones (Gonzalez-Resines et al. 2021). DHHC9-mediated GLUT1 S-palmitoylation is requuired for plasma membrane localization and promotes glioblastoma glycolysis and tumorigenesis (Zhang et al. 2021). An ancient family of arrestin-fold proteins, termed alpha-arrestins, have conserved roles in regulating nutrient transporter trafficking and cellular metabolism as adaptor proteins. One alpha-arrestin, TXNIP (thioredoxin-interacting protein), is known to regulate myocardial glucose uptake, but the in vivo role of the related alpha-arrestin, ARRDC4 (arrestin domain-containing protein 4), was unknown. Interactions of ARRDC4 with GLUT1 prove to mediate metabolic stress in the ischemic heart (Nakayama et al. 2022). Mercury (Hg2+) decreased membrane deformability, impairing RBC capacity to deal with the shear forces in the circulation, increasing membrane fragmentation, and affecting transport (Notariale et al. 2022). GLUT-1 and GLUT-3 play important roles in the development of some types of malignant tumors, including glioblastoma, and expression of both is regulated by miRNAs (Beylerli et al. 2022). Glucose uptake inhibitors via Glut1 are potential anticancer agents (Hung et al. 2022). GLUT1 deficiency syndrome (GLUT1DS1) is a rare genetic metabolic disease, characterized by infantile-onset epileptic encephalopathy, global developmental delay, progressive microcephaly, and movement disorders (e.g., spasticity and dystonia) (Mauri et al. 2022). It is caused by heterozygous mutations in the SLC2A1 gene, which encodes the GLUT1 protein, a glucose transporter across the blood-brain barrier (BBB). Most commonly, these variants (~2 dozen) arise de novo, resulting in sporadic cases, although several familial cases with AD inheritance pattern have been described (Mauri et al. 2022). Fluoride exposure affects the expression of glucose transporters (GLUT1 and 3) and ATP synthesis (Chen et al. 2023). GLUT1 is necessary for the flexor digitorum brevis (FDB) to survive hypoxia, but overexpression of GLUT1 was insufficient to rescue other skeletal muscles from hypoxic damage (Amorese et al. 2023). The role of GLUT inhibitors, micro-RNAs, and long non-coding RNAs that aid in inhibiting glucose uptake by cancer cells have been discussed as potential theraputics (Chamarthy and Mekala 2023). GLUT1 overexpression in tumor cells is a potential target for drug therapy (Zhao et al. 2023). HSP90B1-mediated plasma membrane localization of GLUT1 promotes radioresistance of glioblastomas (Li et al. 2023). The core genes (Fgf2, Pdgfra, Ptpn11, Slc2a1) are highly expressed in sevoflurane anesthesia brain tissue samples. The 4 core genes (Fgf2, Pdgfra, Ptpn11, and Slc2a1) are associated with neurodegenerative diseases, brain injuries, memory disorders, cognitive disorders, neurotoxicity, drug-induced abnormalities, neurological disorders, developmental disorders, and intellectual disabilities. Fgf2 and Ptpn11 are highly expressed in brain tissue after sevoflurane anesthesia, the higher the expression level of Fgf2 and Ptpn11, the worse the prognosis (Zhang and Xu 2023). Target separation and potential anticancer activity of withanolide-based glucose transporter protein 1 inhibitors from Physalis angulata var. villosa have been evaluated (Zhang et al. 2023). PIGT is a subunit of the glycosylphosphatidylinositol transamidase which is involved in tumorigenesis and invasiveness. PIGT promotes cell growth, glycolysis, and metastasis in bladder cancer by modulating GLUT1 glycosylation and membrane trafficking (Tan et al. 2024). PDGF-stimulated glucose uptake via Glut1 has been reported to be dependent on receptor/transporter endocytosis (Tsutsumi et al. 2024). Glucose transporter-1 deficiency syndrome gives rise to extreme phenotypic variability in a five-generation family carrying a novel SLC2A1 variant (Giugno et al. 2024). A 4-furanylvinylquinoline derivative is a new scaffold for the design of oxidative stress initiator and a glucose transporter inhibitor via GLUT1 (Kuczak et al. 2024). SLC2A1 is a prognostic factor in hepatocellular carcinoma (HCC) (Xu et al. 2025). Genetic and clinical features of SLC2A1-related paroxysmal exercise-induced dyskinesia have been reviewed (Xu et al. 2025). Several GLUT isoforms, especially GLUT1 and GLUT3 in humans, are overexpressed in many tumors, and inhibitors have been identified (Kawatani and Osada 2025). Intracerebral hemorrhage (ICH) leads to hematoma formation and neuroinflammation, resulting in severe neurological damage. A protective role of MARCH8 in ICH, mainly through regulating inflammatory responses, oxidative stress, and Glut1 degradation, suggesting that MARCH8 (E3 ubiquitin ligase) or its activator could serve as a potential therapeutic target for ICH (Yao et al. 2025).
Example: SLC2A1 of Homo sapiens [Animals]
Substrates: arsenite(3-), water, dehydroascorbic acid, quercetin, D-glucopyranose
Protein: SLC2A1 (P11166) - Solute carrier family 2, facilitated glucose transporter member 1 - Homo sapiens (Human) - 12 TMS - Cell membrane / Multi-pass membrane protein
Structures: 1SUK, 4PYP, 5eqg, 5EQH, 5EQI
OMIM: 138140, 606777, 612126
PMIDs: 3839598, 14702039, 15489334, 2834252, 17081065, 17525332, 19349973, 10227690, 10980529, 11603379, 11136715, 12325075, 14605501, 15622525, 18451999, 19798636, 20129935, 21204808, 20621801, 20574033, 20830593
Pfam: PF00083

2.A.1.1.29  Glucosamine/glucose/fructose uniporter, Glut-2, Glut2 or ATG9A; it may also transport dehydroascorbate (Mardones et al., 2011; Maulén et al., 2003), and cotransports water against an osmotic gradient (Naftalin, 2008). Mutations may give rise to the rare autosomal recessive Fanconi-Bickel syndrome (Batool et al. 2019). It mediates intestinal transport of quercetrin (Li et al. 2020) and can transport the drug gastrodin, a seditive with a strcture of a phenolic glucoside (Huang et al. 2023). It also functions in autophagy. The cryoEM structure of the human ATG9A isoform at 2.9-Å resolution has been solved (Guardia et al. 2020). The structure reveals a fold with a homotrimeric domain-swapped architecture, multiple membrane spans, and a network of branched cavities, consistent with ATG9A being a membrane transporter. Mutational analyses support a role for the cavities in the functions of ATG9A. Structure-guided molecular simulations predict that ATG9A causes membrane bending, explaining the localization of this protein to small vesicles and highly curved edges of growing autophagosomes (Guardia et al. 2020). Both GLUT2 and GLUT3 have been expressed in yeast and exhibit most of the characteristics of the proteins expressed in humans (Schmidl et al. 2020). Autophagy is a highly conserved pathway that the cell uses to maintain homeostasis, degrade damaged organelles, combat invading pathogens, and survive pathological conditions. A set of proteins, called ATG proteins, comprise the core autophagy machinery and work together in a defined hierarchy. ATG9A vesicles are at the heart of autophagy, as they control the rapid de novo synthesis of an organelle called the phagophore. ATG9A is present in different membrane compartments (van Vliet et al. 2023). Metformin increases the uptake of glucose into the gut from the circulation in high-fat diet-fed male mice, which is enhanced by a reduction in whole-body Slc2a2 expression (Morrice et al. 2023). Increased expression of Glucose Transporter 2 (GLUT2) is observed on the peripheral blood insulin-producing cells (PB-IPC) in type 1 diabetic patients after receiving stem cell educator therapy (Zhao et al. 2024). A homozygous missense variant in the SLC2A2 gene (p.Glu486Gly), gave rise to Fanconi-Bickel syndrome (FBS) (Shankar et al. 2025).
Example: SLC2A2 of Homo sapiens [Animals]
Substrates: water, dehydroascorbic acid, quercetin, glucosamine, glucose, fructose
Protein: SLC2A2 (P11168) - Solute carrier family 2, facilitated glucose transporter member 2 - Homo sapiens (Human) - 12 TMS - Membrane / Multi-pass membrane protein
OMIM: 138160, 227810
PMIDs: 3399500, 14702039, 7593414, 8063045, 8027028, 10987651, 11044475
Pfam: PF00083

2.A.1.1.30  Low affinity, constitutive, glucose (hexose; xylose) uniporter, Hxt4 (LGT1; Rag1) (also transports arsenic trioxide [As(OH)3] as do Hxtl, 3, 5, 7 and 9) (Liu et al., 2004). The Kluyveromyces lactis ortholog is 73% identical and is similarly regulated (Rolland et al. 2006). Key residues for efficient glucose transport by the hexose transporter CgHxt4 in the high sugar fermentation yeast Candida glycerinogenes.have been identified (Qiao et al. 2021).
Example: Hxt4 of Saccharomyces cerevisiae [Yeast]
Substrates: xylose, glucose
Protein: HXT4 (P32467) - Low-affinity glucose transporter HXT4 - Saccharomyces cerevisiae (strain ATCC 204508 / S288c) (Baker's yeast) - 12 TMS - Cell membrane / Multi-pass membrane protein
PMIDs: 7982576, 8154188, 8091229, 14557538, 17180689
Pfam: PF00083

2.A.1.1.31  High affinity, glucose-repressible, glucose (hexose) uniporter (Hxt6/Hxt7). Asn331 and hydrophobic residue side chains in TMS5 determine substrate affinity (Kasahara et al., 2011; Kasahara and Kasahara 2010). Also transports xylose (Wang et al. 2013).
Example: Hxt6/Hxt7 of Saccharomyces cerevisiae Hxt6 (P39003) [Yeast]
Substrates: hexose
Protein: HXT7 (P39004) - High-affinity hexose transporter HXT7 - Saccharomyces cerevisiae (strain ATCC 204508 / S288c) (Baker's yeast)
PMIDs: 7651133, 9169867, 14562106, 12872131, 16847258, 18407956
Pfam: PF00083

2.A.1.1.32  Glucose/fructose:H+ symporter, GlcP (Zhang et al., 1989)
Example: GlcP of Synechocystis sp. (P15729) [Bacteria]
Substrates: glucose, fructose
Protein: gtr (P15729) - Glucose transport protein - Synechocystis sp. (strain ATCC 27184 / PCC 6803 / Kazusa) - 12 TMS - Cell membrane / Multi-pass membrane protein
PMIDs: 2507869, 2129397, 8590279, 8905231
Pfam: PF00083

2.A.1.1.33  Fructose:H+ symporter, Frt1 (Diezemann and Boles, 2003)
Example: Frt1 of Kluyveromyces lactis (CAC79614) [Yeast]
Substrates: hydron, fructose
Protein: Q8NJ22 - Hexose transporter aka Frt1 - Kluyveromyces lactis (Yeast) - 12 TMS - Membrane / Multi-pass membrane protein
PMIDs: 12677461, 15229592
Pfam: PF00083

2.A.1.1.34  The broad specificity sugar/sugar alcohol (myo-inositol, glycerol, ribose, sorbitol, mannitol, xylitol, erythritol, etc) H+ symporter, AtPLT5 (transports a wide range of hexoses, pentoses, tetroses, sugar alcohols and a sugar acid, but not disaccharides) (Reinders et al., 2005) (expressed in roots, leaves and floral organs) (Klepek et al., 2004)
Example: AtPLT5 of Arabidopsis thaliana (Q8VZ80) [Plants]
Substrates: hydron, glycerol, myo-inositol, erythritol, D-mannitol, glucitol, xylitol, beta-D-ribopyranose
Protein: PLT5 (Q8VZ80) - Polyol transporter 5 - Arabidopsis thaliana (Mouse-ear cress) - 12 TMS - Cell membrane / Multi-pass membrane protein
PMIDs: 10819329, 14593172, 15525644, 15598803, 16923188
Pfam: PF00083

2.A.1.1.35  The major glucose (or 2-deoxyglucose) uptake transporter, GlcP (van Wezel et al., 2005)
Example: GlcP of Streptomyces coelicolor (Q7BEC4) [Bacteria]
Substrates: glucose
Protein: Q7BEC4 - GlcP - Streptomyces lividans - 12 TMS - Cell membrane / Multi-pass membrane protein
PMIDs: 15659175
Pfam: PF00083

2.A.1.1.36  The low affinity, glucose-inducible glucose transporter, MstE (Forment et al., 2006)
Example: MstE of Aspergillus nidulans (Q400D8) [Fungi]
Substrates: glucose
Protein: Q400D8 - MstE - Emericella nidulans (Aspergillus nidulans) - 12 TMS - Cell membrane / Multi-pass membrane protein
PMIDs: 16418173
Pfam: PF00083

2.A.1.1.37  The glucose/fructose facilitator, Glut7 (SLC2A7) (a single mutation, I314V, results in loss of fructose transport but retention of glucose transport (Manolescu et al., 2005)
Example: SLC2A7 of Homo sapiens [Animals]
Protein: SLC2A7 (Q6PXP3) - Solute carrier family 2, facilitated glucose transporter member 7 - Homo sapiens (Human) - 12 TMS - Membrane / Multi-pass membrane protein
Structures: 1YG7
OMIM: 610371
PMIDs: 15033637, 16710414
Pfam: PF00083

2.A.1.1.38  The glycerol:H+ symporter, Stl1p (Ferreira et al., 2005)
Example: Stl1p of Saccharomyces cerevisiae (NP_010825) [Yeast]
Substrates: glycerol
Protein: STL1 (P39932) - Sugar transporter STL1 - Saccharomyces cerevisiae (strain ATCC 204508 / S288c) (Baker's yeast) - 12 TMS - Membrane / Multi-pass membrane protein
PMIDs: 8076821, 9169867, 16847258
Pfam: PF00083

2.A.1.1.39  The high affinity glucose transporter, Hgt1 (Baruffini et al., 2006)
Example: Hgt1 of Kluyveromyces lactis (P49374) [Yeast]
Substrates: glucose
Protein: HGT1 (P49374) - High-affinity glucose transporter - Kluyveromyces lactis (strain ATCC 8585 / CBS 2359 / DSM 70799 / NBRC 1267 / NRRL Y-1140 / WM37) (Yeast) (Candida sphaerica) - 12 TMS - Membrane / Multi-pass membrane protein
PMIDs: 8830679, 15229592
Pfam: PF00083

2.A.1.1.40  The xylose facilitator, Xylhp (Nobre et al., 1999)
Example: Xylhp of Debaryomyces hansenii (AAR06925) [Yeast]
Substrates: xylose
Protein: Q64L87 - Xylhp - Debaryomyces hansenii (Yeast) (Torulaspora hansenii) - 12 TMS - Membrane / Multi-pass membrane protein
Pfam: PF00083

2.A.1.1.41  The D-xylose:H+ symporter, XylT (Km=220 μM; inhibited competitively by 6-deoxyglucose (Ki=220 μM), but not by other sugars tested) (Chaillou et al., 1998)
Example: XylT of Lactobacillus brevis (O52733) [Bacteria]
Substrates: xylose
Protein: xylT (O52733) - D-xylose transporter - Levilactobacillus brevis (Lactobacillus brevis) - 12 TMS - Cell membrane / Multi-pass membrane protein
Pfam: PF00083

2.A.1.1.42  The D-glucose:H+ symporter, GlcP (glucose uptake is inhibited by 2-deoxyglucose, mannose and galactose) (Parche et al., 2006)
Example: GlcP of Bifidobacterium longum (AAN25419) [Bacteria]
Substrates: hydron, D-glucopyranose
Protein: Q8G3X1 - GlcP aka BL1631 - Bifidobacterium longum - 12 TMS - Cell membrane / Multi-pass membrane protein
PMIDs: 12381787
Pfam: PF00083

2.A.1.1.43  The monosaccharide (MST) (glucose > mannose > galactose > fructose):H+ symporter, MST1 (Schussler et al., 2006).
Example: MST1 of Geosiphon pyriformis (A0ZXK6) [Fungi]
Substrates: hydron, glucose, galactose, mannose, fructose
Protein: A0ZXK6 - MST1 - Geosiphon pyriformis - 12 TMS - Membrane / Multi-pass membrane protein
PMIDs: 17167486
Pfam: PF00083

2.A.1.1.44  The hexose (glucose and fructose but not galactose) transporter (Glut11; SLC2A11) (Scheepers et al., 2005)
Example: SLC2A11 of Homo sapiens [Animals]
Substrates: hexose
Protein: SLC2A11 (Q9BYW1) - Solute carrier family 2, facilitated glucose transporter member 11 - Homo sapiens (Human) - 12 TMS - Membrane / Multi-pass membrane protein
OMIM: 610367
PMIDs: 11741323, 15461802, 16303743, 15489334
Pfam: PF00083

2.A.1.1.45  Vacuolar (tonoplast) glucose transporter1, Vgt1 (important for seed germination and flowering) (Aluri and Büttner, 2007)
Example: Vgt1 of Arabidopsis thaliana (Q8L6Z8) [Plants]
Substrates: glucose
Protein: At3g03090 (Q8L6Z8) - D-xylose-proton symporter-like 1 - Arabidopsis thaliana (Mouse-ear cress) - 12 TMS - Membrane / Multi-pass membrane protein
PMIDs: 11130713, 14593172, 16923188
Pfam: PF00083

2.A.1.1.46  The blastocyst/testis glucose transporter, Glut8 (Doege et al., 2000) (insulin stimulated in blastocysts) (Carayannopoulos et al., 2000).
Example: Glut8 of Mus musculus (Q9JIF3) [Animals]
Substrates: glucose
Protein: Slc2a8 (Q9JIF3) - Solute carrier family 2, facilitated glucose transporter member 8 - Mus musculus (Mouse) - 12 TMS - Cell membrane / Multi-pass membrane protein
PMIDs: 10671487, 10821868, 10860996, 11689004, 16723738
Pfam: PF00083

2.A.1.1.47  The embryonic liver, kidney, and other tissue uric acid (urate) transporter, Glut9 (SLC2A9) (Wright et al. 2010). Mutations in this transporter cause severe renal hyperuricemia. It transports hexoses as well as urate, the latter by an electrogenic uniport mechanism. It's transcription is regulated by a hepatocyte nuclear factor, HNF4α (Prestin et al. 2014).
Example: Glut9 of Mus musculus (Q5ERC7) [Animals]
Substrates: 7,9-dihydro-1H-purine-2,6,8(3H)-trione
Protein: Slc2a9 (Q5ERC7) - Solute carrier family 2, facilitated glucose transporter member 9 - Mus musculus (Mouse) - 12 TMS - Membrane / Multi-pass membrane protein
PMIDs: 16293642
Pfam: PF00083

2.A.1.1.48  The pentose/hexose transporter (sugar transport protein 2), STP2. (Expressed during pollen maturation and early stages of gametophyte development) (Truernit et al., 1999)
Example: STP2 of Arabidopsis thaliana (Q9LNV3) [Plants]
Substrates: UDP-sugar
Protein: STP2 (Q9LNV3) - Sugar transport protein 2 - Arabidopsis thaliana (Mouse-ear cress) - 12 TMS - Membrane / Multi-pass membrane protein
PMIDs: 11130712, 14993207, 10074716, 16923188
Pfam: PF00083

2.A.1.1.49  The sink-specific, stress-regulated monosaccharide uptake porter, STP4. (Induced upon wounding or infection with bacteria or fungi; expressed in roots and flowers) (Truernit et al., 1996)
Example: STP4 of Arabidopsis thaliana (Q39228) [Plants]
Substrates: UDP-sugar
Protein: STP4 (Q39228) - Sugar transport protein 4 - Arabidopsis thaliana (Mouse-ear cress) - 12 TMS - Membrane / Multi-pass membrane protein
PMIDs: 8989877, 10819329, 14593172, 11161062, 12805612, 16923188
Pfam: PF00083